yeeZ
Escherichia coli K-12 MG1655, RegulonDB 14.5

Location: 2088304-2089128, reverse strand
Promoter sequences: the transcription start is the capital letter

Genes in order:
1. yeeZ (b2016): putative epimerase YeeZ

Transcription units:
- yeeZ; repressed by Nac. Weak evidence.
